Organism: Homo sapiens
Source: miRTarBase
Content: experimentally tested microRNA to target interactions; genes are those of the organism named

Repressed targets with strong evidence (4):
- CDK8 (cyclin dependent kinase 8): Luciferase reporter assay, Western blotting; PMID 32945439
- DEK (DEK proto-oncogene): Luciferase reporter assay, Western blot; PMID 26722432
- FOXO3 (forkhead box O3): Luciferase reporter assay; PMID 26629010
- SOX9 (SRY-box transcription factor 9): Luciferase reporter assay, qRT-PCR, Western blot; PMID 28004116

Weak evidence from HITS-CLIP, PMID 19536157 (4):
ABCF2, CASP10, EPHA4, TMED7

Weak evidence from HITS-CLIP, PMID 21572407 (1):
IGF1R

Weak evidence from HITS-CLIP, PMID 23313552 (1):
PPP1R10

Weak evidence from HITS-CLIP, PMID 23824327 (9):
CCL16 ADK NMNAT2 NNT EMCN SLC35A2 PGPEP1 CREB3L2 MYO1F

Weak evidence from HITS-CLIP, PMID 24906430 (1):
- HS6ST3 (heparan sulfate 6-O-sulfotransferase 3)

Weak evidence from HITS-CLIP, PMID 28735896 (1):
RTL8C

Weak evidence from PAR-CLIP, PMID 20371350 (3):
- AK4 (adenylate kinase 4)
- RBM41 (RNA binding motif protein 41)
- SESN3 (sestrin 3)

Weak evidence from PAR-CLIP, PMID 21572407 (2):
RPS3, PAG1

Weak evidence from PAR-CLIP, PMID 22012620 (5):
- DCDC2 (doublecortin domain containing 2)
- KIAA1210 (KIAA1210)
- NRL (neural retina leucine zipper)
- ZNF76 (zinc finger protein 76)
- ERBB3 (erb-b2 receptor tyrosine kinase 3)

Weak evidence from PAR-CLIP, PMID 23446348 (2):
AKAP12 CDKL1

Weak evidence from PAR-CLIP, PMID 23592263 (11):
APOL6, BTBD3, COX15, DGS2, HNRNPF, MYBL1, PTPRJ, RHOA, TMEM120B, VWA1, WRN

Weak evidence from PAR-CLIP, PMID 24398324 (2):
C6orf120 CEP135

Weak evidence from PAR-CLIP, PMID 26701625 (4):
ACACA, KIAA0513, NFIC, KDM6B

Weak evidence from PAR-CLIP, PMID 27292025 (6):
CDK2AP1, DSEL, DCAF12, TMPRSS12, HMGN2, PRRC2C

microRNA: hsa-miR-592
